TRNA-queuosine biosynthesis in Rickettsia akari (strain Hartford)

Class: tRNA modification

Member: S-adenosylmethionine:tRNA ribosyltransferase-isomerase, gene queA (A1C_01585), UniProt A8GMK3, EC 2.4.99.17
  7-aminomethyl-7-carbaguanosine(34) in tRNA + S-adenosyl-L-methionine = epoxyqueuosine(34) in tRNA + adenine + L-methionine + 2 H(+) [RHEA:32155]
  Location: Cytoplasm
  Function: Transfers and isomerizes the ribose moiety from AdoMet to the 7-aminomethyl group of 7-deazaguanine (preQ1-tRNA) to give epoxyqueuosine (oQ-tRNA).
  Evidence for the pathway: by sequence model
Member: NADPH-dependent 7-cyano-7-deazaguanine reductase, gene queF (A1C_00555), UniProt A8GM19, EC 1.7.1.13
  7-aminomethyl-7-carbaguanine + 2 NADP(+) = 7-cyano-7-carbaguanine + 2 NADPH + 3 H(+) [RHEA:13409]
  Location: Cytoplasm
  Evidence for the pathway: by sequence model
Member: Queuine tRNA-ribosyltransferase, gene tgt (A1C_05610), UniProt A8GPN2, EC 2.4.2.29
  7-aminomethyl-7-carbaguanine + guanosine(34) in tRNA = 7-aminomethyl-7-carbaguanosine(34) in tRNA + guanine [RHEA:24104]
  Cofactors: Zn(2+)
  Function: Catalyzes the base-exchange of a guanine (G) residue with the queuine precursor 7-aminomethyl-7-deazaguanine (PreQ1) at position 34 (anticodon wobble position) in tRNAs with GU(N) anticodons (tRNA-Asp, -Asn, -His and -Tyr). Catalysis occurs through a double-displacement mechanism. The nucleophile active site attacks the C1' of nucleotide 34 to detach the guanine base from the RNA, forming a covalent enzyme-RNA intermediate. The proton acceptor active site deprotonates the incoming PreQ1, allowing a nucleophilic attack on the C1' of the ribose to form the product. After dissociation, two additional enzymatic reactions on the tRNA convert PreQ1 to queuine (Q), resulting in the hypermodified nucleoside queuosine (7-(((4,5-cis-dihydroxy-2-cyclopenten-1-yl)amino)methyl)-7-deazaguanosine).
  Evidence for the pathway: by sequence model
